One subsystem of iAM_Pv461, a genome-scale metabolic model of Plasmodium vivax Sal-1: 31 reactions and 8 genes.
The model file names no subsystems; reactions are grouped by the subsystem or pathway that their identifiers have in BiGG, VMH, KEGG or MetaCyc, so a group may be only a fragment of its pathway.

1. Enoyl-[acyl-carrier-protein] reductase (NADH) (n-C4:0), EC 2.3.1.-
   But-2-enoyl-[acyl-carrier protein] + H+ + NADH -> Butyryl-ACP (n-C4:0ACP) + NAD+  (chloroplast)
   Genes: PVX_113890

2. 3-oxoacyl-[acyl-carrier-protein] synthase (n-C6:0), EC 2.3.1.86
   Butyryl-ACP (n-C4:0ACP) + H+ + Malonyl-[acyl-carrier protein] -> 3-Oxohexanoyl-[acyl-carrier protein] + Acyl carrier protein + CO2  (chloroplast)
   Genes: PVX_114420

3. 3-oxoacyl-[acyl-carrier-protein] reductase (n-C6:0), EC 2.3.1.86, 2.3.1.-, 2.3.1.85, 1.1.1.100
   3-Oxohexanoyl-[acyl-carrier protein] + H+ + NADPH <-> (R)-3-Hydroxyhexanoyl-[acyl-carrier protein] + NADP+  (chloroplast)
   Genes: PVX_099555

4. 3-hydroxyacyl-[acyl-carrier-protein] dehydratase (n-C6:0), EC 2.3.1.85, 4.2.1.58, 2.3.1.86, 4.2.1.59, 2.3.1.-
   (R)-3-Hydroxyhexanoyl-[acyl-carrier protein] -> H2O + Trans-Hex-2-enoyl-[acyl-carrier protein]  (chloroplast)
   Genes: PVX_116720

5. Enoyl-[acyl-carrier-protein] reductase (NADH) (n-C6:0), EC 2.3.1.-
   H+ + NADH + Trans-Hex-2-enoyl-[acyl-carrier protein] -> Hexanoyl-ACP (n-C6:0ACP) + NAD+  (chloroplast)
   Genes: PVX_113890

6. 3-oxoacyl-[acyl-carrier-protein] synthase (n-C8:0), EC 2.3.1.86
   H+ + Hexanoyl-ACP (n-C6:0ACP) + Malonyl-[acyl-carrier protein] -> 3-Oxooctanoyl-[acyl-carrier protein] + Acyl carrier protein + CO2  (chloroplast)
   Genes: PVX_114420

7. 3-oxoacyl-[acyl-carrier-protein] reductase (n-C8:0), EC 2.3.1.86, 2.3.1.-, 2.3.1.85, 1.1.1.100
   3-Oxooctanoyl-[acyl-carrier protein] + H+ + NADPH <-> (R)-3-Hydroxyoctanoyl-[acyl-carrier protein] + NADP+  (chloroplast)
   Genes: PVX_099555

8. 3-hydroxyacyl-[acyl-carrier-protein] dehydratase (n-C8:0), EC 2.3.1.85, 4.2.1.58, 2.3.1.86, 4.2.1.61, 4.2.1.59, 2.3.1.-
   (R)-3-Hydroxyoctanoyl-[acyl-carrier protein] -> H2O + Trans-Oct-2-enoyl-[acyl-carrier protein]  (chloroplast)
   Genes: PVX_116720

9. Enoyl-[acyl-carrier-protein] reductase (NADH) (n-C8:0), EC 2.3.1.-
   H+ + NADH + Trans-Oct-2-enoyl-[acyl-carrier protein] -> NAD+ + Octanoyl-ACP (n-C8:0ACP)  (chloroplast)
   Genes: PVX_113890

10. 3-oxoacyl-[acyl-carrier-protein] synthase (n-C10:0), EC 2.3.1.86
   H+ + Malonyl-[acyl-carrier protein] + Octanoyl-ACP (n-C8:0ACP) -> 3-Oxodecanoyl-[acyl-carrier protein] + Acyl carrier protein + CO2  (chloroplast)
   Genes: PVX_114420

11. 3-oxoacyl-[acyl-carrier-protein] reductase (n-C10:0), EC 2.3.1.86, 2.3.1.-, 2.3.1.85, 1.1.1.100
   3-Oxodecanoyl-[acyl-carrier protein] + H+ + NADPH <-> (R)-3-Hydroxydecanoyl-[acyl-carrier protein] + NADP+  (chloroplast)
   Genes: PVX_099555

12. 3-hydroxyacyl-[acyl-carrier-protein] dehydratase (n-C10:0), EC 2.3.1.85, 4.2.1.58, 4.2.1.60, 2.3.1.86, 4.2.1.61, 4.2.1.59, 2.3.1.-
   (R)-3-Hydroxydecanoyl-[acyl-carrier protein] -> H2O + Trans-Dec-2-enoyl-[acyl-carrier protein]  (chloroplast)
   Genes: PVX_116720

13. Enoyl-[acyl-carrier-protein] reductase (NADH) (n-C10:0), EC 2.3.1.-
   H+ + NADH + Trans-Dec-2-enoyl-[acyl-carrier protein] -> Decanoyl-ACP (n-C10:0ACP) + NAD+  (chloroplast)
   Genes: PVX_113890

14. 3-oxoacyl-[acyl-carrier-protein] synthase (n-C12:0), EC 2.3.1.86
   Decanoyl-ACP (n-C10:0ACP) + H+ + Malonyl-[acyl-carrier protein] -> 3-Oxododecanoyl-[acyl-carrier protein] + Acyl carrier protein + CO2  (chloroplast)
   Genes: PVX_114420

15. 3-oxoacyl-[acyl-carrier-protein] reductase (n-C12:0), EC 2.3.1.86, 2.3.1.-, 2.3.1.85, 1.1.1.100
   3-Oxododecanoyl-[acyl-carrier protein] + H+ + NADPH <-> (R)-3-Hydroxydodecanoyl-[acyl-carrier protein] + NADP+  (chloroplast)
   Genes: PVX_099555

16. 3-hydroxyacyl-[acyl-carrier-protein] dehydratase (n-C12:0), EC 2.3.1.85, 4.2.1.58, 4.2.1.60, 2.3.1.86, 4.2.1.61, 4.2.1.59, 2.3.1.-
   (R)-3-Hydroxydodecanoyl-[acyl-carrier protein] -> H2O + Trans-Dodec-2-enoyl-[acyl-carrier protein]  (chloroplast)
   Genes: PVX_116720

17. Enoyl-[acyl-carrier-protein] reductase (NADH) (n-C12:0), EC 2.3.1.-
   H+ + NADH + Trans-Dodec-2-enoyl-[acyl-carrier protein] -> Dodecanoyl-ACP (n-C12:0ACP) + NAD+  (chloroplast)
   Genes: PVX_113890

18. 3-oxoacyl-[acyl-carrier-protein] synthase (n-C14:0), EC 2.3.1.86
   Dodecanoyl-ACP (n-C12:0ACP) + H+ + Malonyl-[acyl-carrier protein] -> 3-Oxotetradecanoyl-[acyl-carrier protein] + Acyl carrier protein + CO2  (chloroplast)
   Genes: PVX_114420

19. 3-oxoacyl-[acyl-carrier-protein] reductase (n-C14:0), EC 2.3.1.86, 2.3.1.-, 2.3.1.85, 1.1.1.100
   3-Oxotetradecanoyl-[acyl-carrier protein] + H+ + NADPH <-> (R)-3-Hydroxytetradecanoyl-[acyl-carrier protein] + NADP+  (chloroplast)
   Genes: PVX_099555

20. 3-hydroxyacyl-[acyl-carrier-protein] dehydratase (n-C14:0), EC 2.3.1.85, 2.3.1.86, 4.2.1.61, 4.2.1.59, 2.3.1.-
   (R)-3-Hydroxytetradecanoyl-[acyl-carrier protein] -> H2O + Trans-Tetradec-2-enoyl-[acyl-carrier protein]  (chloroplast)
   Genes: PVX_116720

21. Enoyl-[acyl-carrier-protein] reductase (NADH) (n-C14:0), EC 2.3.1.-
   H+ + NADH + Trans-Tetradec-2-enoyl-[acyl-carrier protein] -> Myristoyl-ACP (n-C14:0ACP) + NAD+  (chloroplast)
   Genes: PVX_113890

22. Fatty-acyl-ACP hydrolase (n-C14:0), EC 3.1.2.14
   H2O + Myristoyl-ACP (n-C14:0ACP) -> Acyl carrier protein + H+ + Tetradecanoate (n-C14:0)  (chloroplast)

23. Malonyl-CoA:[acyl-carrier-protein] S-malonyltransferase, EC 2.3.1.85, 2.3.1.86, 2.3.1.0, 2.3.1.39, 2.3.1.-
   Acyl carrier protein + Malonyl CoA <-> CoA + Malonyl-[acyl-carrier protein]  (chloroplast)
   Genes: PVX_122435

24. 3-oxoacyl-[acyl-carrier-protein] synthase (n-C4 0)
   Acetyl-ACP + H+ + Malonyl-[acyl-carrier protein] -> Acyl carrier protein + Acetoacetyl-ACP + CO2  (chloroplast)
   Genes: PVX_114420 or PVX_002960

25. Beta-ketoacyl-acyl-carrier-protein synthase III, EC 2.3.1.180, 2.3.1.85, 2.3.1.86, 2.3.1.179, 2.3.1.-, 2.3.1.38, 2.3.1.41
   Acyl carrier protein + Acetyl-CoA <-> Acetyl-ACP + CoA  (chloroplast)
   Genes: PVX_002960

26. 3-oxoacyl-[acyl-carrier-protein] synthase (n-C16:0), EC 2.3.1.86
   H+ + Malonyl-[acyl-carrier protein] + Myristoyl-ACP (n-C14:0ACP) -> 3-Oxohexadecanoyl-[acyl-carrier protein] + Acyl carrier protein + CO2  (chloroplast)
   Genes: PVX_114420

27. 3-oxoacyl-[acyl-carrier-protein] reductase (n-C16:0), EC 2.3.1.86, 2.3.1.-, 2.3.1.85, 1.1.1.100
   3-Oxohexadecanoyl-[acyl-carrier protein] + H+ + NADPH <-> R-3-hydroxypalmitoyl-[acyl-carrier protein] + NADP+  (chloroplast)
   Genes: PVX_099555

28. 3-hydroxyacyl-[acyl-carrier-protein] dehydratase (n-C16:0), EC 2.3.1.85, 2.3.1.86, 4.2.1.61, 4.2.1.59, 2.3.1.-
   R-3-hydroxypalmitoyl-[acyl-carrier protein] -> H2O + Trans-Hexadec-2-enoyl-[acyl-carrier protein]  (chloroplast)
   Genes: PVX_116720

29. Enoyl-[acyl-carrier-protein] reductase (NADH) (n-C16:0), EC 1.3.1.9
   H+ + NADH + Trans-Hexadec-2-enoyl-[acyl-carrier protein] -> NAD+ + Palmitoyl-ACP (n-C16:0ACP)  (chloroplast)
   Genes: PVX_113890

30. Fatty-acyl-ACP hydrolase (n-C16:0), EC 3.1.2.14
   H2O + Palmitoyl-ACP (n-C16:0ACP) -> Acyl carrier protein + H+ + Hexadecanoate (n-C16:0)  (chloroplast)

31. Acetyl-CoA-carboxylase, EC 6.4.1.2
   Acetyl-CoA + ATP + Bicarbonate -> ADP + H+ + Malonyl CoA + Phosphate  (chloroplast)
   Genes: (PVX_111375 or PVX_116985) and PVX_111375

Subsystem: Fatty acid biosynthesis